# mitogen-activated protein kinase
EC 2.7.11.24
Class: Transferases > Transferring phosphorus-containing groups > Protein-serine/threonine kinases
Systematic name: ATP:protein phosphotransferase (MAPKK-activated)
Also called: c-Jun N-terminal kinase; Dp38; ERK; ERK1; ERK2; extracellular signal-regulated kinase; JNK; JNK3alpha1; LeMPK3; MAP kinase; MAP-2 kinase; MAPK; MBP kinase I; MBP kinase II; microtubule-associated protein 2 kinase; microtubule-associated protein kinase; myelin basic protein kinase; p38delta; p38-2; p42 mitogen-activated protein kinase; p42mapk; PMK-1; PMK-2; PMK-3; pp42; pp44mapk; p44mpk; SAPK; STK26; stress-activated protein kinase

Reaction:
  ATP + a protein = ADP + a phosphoprotein

Reactions in KEGG:
  ATP + Protein <=> ADP + Phosphoprotein (R00162)

Substrates:
  ATP; protein

Products:
  ADP; phosphoprotein

Comment:
  Phosphorylation of specific tyrosine and threonine residues in the activation loop of this enzyme by EC 2.7.12.2, mitogen-activated protein kinase kinase (MAPKK) is necessary for enzyme activation. Once activated, the enzyme phosphorylates target substrates on serine or threonine residues followed by a proline [6]. A distinguishing feature of all MAPKs is the conserved sequence Thr-Xaa-Tyr (TXY). Mitogen-activated protein kinase (MAPK) signal transduction pathways are among the most widespread mechanisms of cellular regulation. Mammalian MAPK pathways can be recruited by a wide variety of stimuli including hormones (e.g. insulin and growth hormone), mitogens (e.g. epidermal growth factor and platelet-derived growth factor), vasoactive peptides (e.g. angiotensin-II and endothelin), inflammatory cytokines of the tumour necrosis factor (TNF) family and environmental stresses such as osmotic shock, ionizing radiation and ischaemic injury.

Orthologs:
  mitogen-activated protein kinase 4 (MPK4, K20600): Arabidopsis MPK11, MPK12, MPK4, MPK5
  mitogen-activated protein kinase 8 (MPK8, K20538): Arabidopsis ATMPK8, MPK9
  mitogen-activated protein kinase 6 (MPK6, K14512): Arabidopsis MPK6, MPK10
  nemo like kinase (NLK, K04468): human NLK
  mitogen-activated protein kinase 7/14 (MPK7_14, K20537): Arabidopsis MPK7, MPK14
  mitogen-activated protein kinase 8/9/10 (c-Jun N-terminal kinase) (JNK, K04440): human MAPK8, MAPK9, MAPK10
  mitogen-activated protein kinase 4/6 (MAPK4_6, K06855): human MAPK4, MAPK6
  mitogen-activated protein kinase 1/2 (MPK1_2, K20535): Arabidopsis MPK1, MPK2
  mitogen-activated protein kinase 15 (MAPK15, K19603): human MAPK15
  p38 MAP kinase (P38, K04441): human MAPK14, MAPK11, MAPK13, MAPK12; budding yeast HOG1
  mitogen-activated protein kinase 7 (MAPK7, K04464): human MAPK7; budding yeast SLT2; Arabidopsis MPK12, MPK5
  sporulation-specific mitogen-activated protein kinase SMK1 (SMK1, K08293): budding yeast SMK1
  mitogen-activated protein kinase 1/3 (ERK, MAPK1_3, K04371): human MAPK1, MAPK3; budding yeast FUS3, KSS1; Arabidopsis ATMPK13
  mitogen-activated protein kinase 3 (MPK3, K20536): Arabidopsis MPK3

History:
  EC 2.7.11.24 created 2005 (EC 2.7.1.37 part-incorporated 2005)

References:
  Ray LB and Sturgill TW. Characterization of insulin-stimulated microtubule-associated protein kinase. Rapid isolation and stabilization of a novel serine/threonine kinase from 3T3-L1 cells. J Biol Chem 263:12721-7 (1988) PMID:2842341
  Rossomando AJ et al. Biochemical characterization of a family of serine/threonine protein kinases regulated by tyrosine and serine/threonine phosphorylations. J Biol Chem 266:20270-5 (1991) PMID:1657919
  Seger R et al. Purification and characterization of mitogen-activated protein kinase activator(s) from epidermal growth factor-stimulated A431 cells. J Biol Chem 267:14373-81 (1992) PMID:1321146
  Stein B et al. p38-2, a novel mitogen-activated protein kinase with distinct properties. J Biol Chem 272:19509-17 (1997) PMID:9235954
  Lisnock J et al. Activation of JNK3 alpha 1 requires both MKK4 and MKK7: kinetic characterization of in vitro phosphorylated JNK3 alpha 1. Biochemistry 39:3141-8 (2000) PMID:10715136
  Roux PP and Blenis J. ERK and p38 MAPK-activated protein kinases: a family of protein kinases with diverse biological functions. Microbiol Mol Biol Rev 68:320-44 (2004) PMID:15187187
